phosphatidylcholine biosynthesis II

Organism: Arabidopsis thaliana
Source: AraCyc 15.0

Reactions in order:
1. S-adenosyl-L-methionine + O-phosphoethanolamine => H+ + S-adenosyl-L-homocysteine + N-methylethanolamine phosphate (EC 2.1.1.103; 2.1.1.103-RXN)
   enzyme: phosphoethanolamine N-methyltransferase, encoded by AT5G14430.1, AT5G06050.1, AT1G48600.2, AT1G04430.1, AT1G73600.2; evidence: computational
   enzyme: phosphoethanolamine N-methyltransferase, encoded by AT3G18000.1; evidence: computational, experimental, PMID 11115895
2. S-adenosyl-L-methionine + N-methylethanolamine phosphate => H+ + N-dimethylethanolamine phosphate + S-adenosyl-L-homocysteine (EC 2.1.1.103; RXN-5642)
   enzyme: phosphoethanolamine N-methyltransferase, encoded by AT3G18000.1; evidence: computational, experimental, PMID 11115895
   enzyme: phosphoethanolamine N-methyltransferase, encoded by AT1G73600.2, AT1G48600.2; evidence: computational
3. S-adenosyl-L-methionine + N-dimethylethanolamine phosphate => H+ + phosphocholine + S-adenosyl-L-homocysteine (EC 2.1.1.103; RXN-5643)
   enzyme: phosphoethanolamine N-methyltransferase, encoded by AT3G18000.1; evidence: computational, experimental, PMID 11115895. Note: The Arabidopsis phosphoethanolamine N-methyltransferase (PEAMT) was isolated by complementation of a yeast mutant (Saccharomyces cerevisiae opi3) lacking the methyltransferase steps along the phosphatidyl-base pathway necessary for the synthesis of phosphatidylcholine (PC) in yeast. Sequence comparison revealed that the isolated cDNA from Arabidopsis was not homologous to any yeast phospholipid N-methyltransferase but was rather similar to other classes of methyltransferases. Although the complemented yeast accumulated phosphatidylcholine, the amount was distinctive lower than that of the yeast wild type. It was demonstrated that the pathway, leading to PC had been modified. The methylation steps were not carried out at the phosphatidyl-base level but instead at the phospho-base level. This resulted in the accumulation of phosphethanolamine which in return constitutes a substrate for the consecutive steps leading to PC via the CDP-choline pathway, albeit to a lesser extent. It has been demonstrated that the PEAMT could methylate all three phospho-base compounds, converting phosphoethanolamine with the highest efficiency of 13.4 nmol/min/mg protein and dimethylphosphoethanolamine with 8.5 nmol/min/mg protein. The enzyme localization points to the cytoplasm as shown by hydropathy analysis, which is different from the membrane-bounded (ER) phospholipid N-methyltransferases (PLMT's) of yeast [PMID 11115895].
   enzyme: phosphoethanolamine N-methyltransferase, encoded by AT5G14430.1, AT1G48600.2, AT1G73600.2, AT1G04430.1; evidence: computational
4. H+ + phosphocholine + CTP => CDP-choline + diphosphate (EC 2.7.7.15; 2.7.7.15-RXN)
   enzyme: choline-phosphate cytidylyltransferase, encoded by AT4G15130.1, AT2G32260.1; evidence: experimental, PMID 19667100
5. a 1,2-diacyl-sn-glycerol + CDP-choline <=> a phosphatidylcholine + CMP + H+ (EC 2.7.8.2; RXN-5781)
   enzyme: CDP-choline:1,2-diacylglycerol cholinephosphotransferase, encoded by AT3G25585.2, AT1G13560.1; inhibited by CMP (allosteric), Ca2+; evidence: experimental. Note: Two cDNA's from Arabidopsis thaliana (AtAAPT1, AtAAPT2) have been isolated from an Arabidopsis cDNA library using the AAPT cDNA from soybean as a heterologous hybridization probe. Both cDNA's encode aminoalcoholphosphotransferases involved in the nucleotide pathway of the biosynthesis of phosphatidylethanolamine (PE) and phosphatidylcholine (PC) as demonstrated by gene expression in yeast mutants lacking those enzyme activities. It has been demonstrated that both AtAAPT1 and AtAAPT2 convert CDP-ethanolamine and CDP-choline into the corresponding phopsphatidylalcohols although with slight differences regarding the substrate preference. AtAAPT2 showed a higher preference for CDP-choline over CDP-ethanolamine in comparison to AtAAPT1 and was also inhibited to a lesser degree by Ca2+ and Cytidine monophosphate (CMP) than AtAAPT1. Both enzymes (AtAAPT1, AtAAPT2) were able to catalyze the reverse reaction supporting the proposal that diacylglycerol, involved as substrate in both PC and triacylglycerol biosynthesis (diacylglycerol and triacylglycerol biosynthesis), is in equilibrium with PC and maintains this equilibrium via the reversibility of the cholinephosphotransferase reaction. AtAAPT1 and AtAAPT2 seem to represent the only aminoalcoholphosphotransferases in Arabidopsis as concluded from the Southern blotting patterns. Both polypetides contain seven membrane spanning regions as shown by their hydropathy files. This finding is in agreement with other AAPT's isolated so far and confirms their localization in membranes.
   enzyme: diacylglycerol cholinephosphotransferase, encoded by AT3G25585.1; evidence: computational

Genes (10): AT5G14430, AT5G06050, XPL1, PMEAMT, AT1G04430, AT1G73600, CCT2, CCT1, AAPT2, AAPT1

Identifier: PWY4FS-2
Pathway class: Phosphatidylcholine Biosynthesis
Part of: superpathway of phosphatidylcholine biosynthesis
Evidence: experimental
References: PMID 11115895, 16666464, 16666397, 7998981

Summary:
Phosphatidylcholine is one of the major constituents of membrane phospholipids (see superpathway of phospholipid biosynthesis II (plants)). The phosphatidylcholine biosynthetic pathways vary among different organisms. 

There are at least four alternative routes have been reported in plants. Two additional routes were reported in animals[PMID 438165] and bacteria[PMID 10858449].

1) The Kennedy pathway (phosphatidylcholine biosynthesis I) depends on choline kinase and on the availability of choline. 

2) The second pathway (depicted here) depends on three consecutive N-methylation steps that are carried out on phospho-bases, phosphoethanolamine, phospho-N-methylethanolamine, and phospho-N-dimethylethanolamine. 

3) The third pathway (phosphatidylcholine biosynthesis III) depends on an initial N-methylation with phospho-base phosphoethanolamine, and followed by two downstream N-methylations on phosphatidyl-bases, phosphatidyl-N-methylethanolamine and phosphatidyl-N-dimethylethanolamine. In plants, phosphatidyl-N-methylethanolamine is believed to be derived from CDP-methylethanolamine, whereas in animals, it is a direct methylation product from phosphatidylethanolamine[PMID 438165]. 

4) The forth pathway (phosphatidylcholine biosynthesis IV) depends on two N-methylations with phospho-base phosphoethanolamine and phospho-N-methylethanolamine, followed by a downstream N-methylation on phosphatidyl-base phosphatidyl-N-dimethylethanolamine.

Radio tracer experiments with crude cell extracts suggested such a pathway in Lemna and carrot[PMID 16666464], but not in soybean. An Arabidopsis gene (AtNMT1) was isolated through functional complementation of a yeast mutant deficient in phosphatidylcholine. Assay of the AtNMT1 recombinant enzyme indicated that it catalyzes three sequential methylations of phosphoethanolamine to form phosphocholine[PMID 11115895].
